MNXR182470: alcohol oxidase

Reaction: octacosan-1-ol + O2 = octacosanal + H2O2
Mass and charge balanced.
Compounds:
- octacosan-1-ol (MNXM65274; chebi:28243), C28H58O, charge 0, SMILES CCCCCCCCCCCCCCCCCCCCCCCCCCCCO
- O2 (MNXM735438; chebi:15379), O2, charge 0, SMILES O=O
- octacosanal (MNXM65275; chebi:78441), C28H56O, charge 0, SMILES CCCCCCCCCCCCCCCCCCCCCCCCCCCC=O
- H2O2 (MNXM732620; chebi:16240), H2O2, charge 0, SMILES [H]OO[H]

The same reaction in each source database:
- ModelSEED rxn37772 (alcohol oxidase; ALCOHOL-OXIDASE-RXN.c.metaexp.CPD-7872_CPD-7884; alcohol:oxygen oxidoreductase; ethanol oxidase): O2 + Octacosanol = H2O2 + octacosanal
